EC 1.1.1.205: IMP dehydrogenase (BRENDA) (part 12 of 15)
Names used in Eremothecium gossypii: IMP dehydrogenase [Buey 2015]; IMPDH [Buey 2015, Alexandre 2019, Buey 2017]; inosine 5-monophosphate dehydrogenase [Buey 2015]; inosine-5'-monophosphate dehydrogenase [Alexandre 2019, Buey 2017]

Protein in Helicobacter pylori: studied in [Gollapalli 2010, BRENDA reference 760962]
Natural substrates and products in Helicobacter pylori: IMP + NAD+ + H2O -> XMP + NADH + H+ [BRENDA reference 760962]
Cofactors in Helicobacter pylori: NAD+ [BRENDA reference 760962]
Inhibitors (-) in Helicobacter pylori: 1H-naphtho[2,3-d]imidazol-2-ylmethyl 4-aminobenzoate [Gollapalli 2010]; 2-[(3-ethyl-4-oxo-3,4-dihydrothieno[3,2-d]pyrimidin-2-yl)sulfanyl]-N-(4-methoxyphenyl)acetamide [Gollapalli 2010, BRENDA reference 760962]; 3-(1H-naphtho[2,3-d]imidazol-2-yl)propyl 4-aminobenzoate [Gollapalli 2010, BRENDA reference 760962]; methyl 3-methyl-2-oxo-1,2-dihydroquinoline-4-carboxylate [Gollapalli 2010, BRENDA reference 760962]; compounds are not inhibitory to Escherichia coli, Tritrichomonas foetus, and Leishmania donovani IMPDH. Susceptible enzymes are defined by structural motif A165/Y358, Cryptosporidium parvum numbering [Gollapalli 2010]; N-(4-methoxyphenyl)-2-(3-methyl-4-oxo-3,4-dihydrophthalazin-1-yl)acetamide [Gollapalli 2010, BRENDA reference 760962]; N-(4-methoxyphenyl)-2-[2-(1,3-thiazol-4-yl)-1H-benzimidazol-1-yl]acetamide [Gollapalli 2010, BRENDA reference 760962]; N-(naphthalen-2-yl)-2-[2-(pyridin-2-yl)-5,6-dihydro-1H-benzimidazol-1-yl]acetamide [Gollapalli 2010]; (1H-naphtho[2,3-d]imidazol-2-yl)methyl 4-aminobenzoate [BRENDA reference 760962]; 1-[(3,4-dichlorophenyl)methyl]-4-[[(naphthalen-1-yl)oxy]methyl]-1H-1,2,3-triazole [BRENDA reference 760962]; 1-[(3,4-dichlorophenyl)methyl]-4-[[(naphthalen-2-yl)oxy]methyl]-1H-1,2,3-triazole [BRENDA reference 760962]; 1-[(3-chlorophenyl)methyl]-4-[[(naphthalen-1-yl)oxy]methyl]-1H-1,2,3-triazole [BRENDA reference 760962]; 1-[(3-chlorophenyl)methyl]-4-[[(naphthalen-2-yl)oxy]methyl]-1H-1,2,3-triazole [BRENDA reference 760962]; 1-[(3-methoxyphenyl)methyl]-4-[[(naphthalen-1-yl)oxy]methyl]-1H-1,2,3-triazole [BRENDA reference 760962]; 1-[(3-methoxyphenyl)methyl]-4-[[(naphthalen-2-yl)oxy]methyl]-1H-1,2,3-triazole [BRENDA reference 760962]; 2-([2-[2-(furan-2-yl)phenyl]-4-oxo-4H-1-benzopyran-3-yl]oxy)-N-(1-oxo-1,3-dihydro-2-benzofuran-5-yl)acetamide [BRENDA reference 760962]; 2-[4-([1-[(3,4-dichlorophenyl)methyl]-1H-1,2,3-triazol-4-yl]methoxy)phenyl]-5-methyl-1,3,4-oxadiazole [BRENDA reference 760962]; 2-[4-([1-[(3-chlorophenyl)methyl]-1H-1,2,3-triazol-4-yl]methoxy)phenyl]-5-methyl-1,3,4-oxadiazole [BRENDA reference 760962]; 2-[4-([1-[(3-methoxyphenyl)methyl]-1H-1,2,3-triazol-4-yl]methoxy)phenyl]-5-methyl-1,3,4-oxadiazole [BRENDA reference 760962]; 2-[[2-(2-chlorophenyl)-4-oxo-4H-1-benzopyran-3-yl]oxy]-N-(1-oxo-1,3-dihydro-2-benzofuran-5-yl)acetamide [BRENDA reference 760962]; 2-[[2-(3,4-dimethoxyphenyl)-4-oxo-4H-1-benzopyran-3-yl]oxy]-N-(1-oxo-1,3-dihydro-2-benzofuran-5-yl)acetamide [BRENDA reference 760962]
Inhibitors (-) in Helicobacter pylori: 2-[[2-(3,4-dimethoxyphenyl)-4-oxo-4H-1-benzopyran-3-yl]oxy]-N-(naphthalen-1-yl)acetamide [BRENDA reference 760962]; 2-[[2-(4-methoxyphenyl)-4-oxo-4H-1-benzopyran-3-yl]oxy]-N-(1-oxo-1,3-dihydro-2-benzofuran-5-yl)acetamide [BRENDA reference 760962]; 2-[[2-(4-methoxyphenyl)-4-oxo-4H-1-benzopyran-3-yl]oxy]-N-(naphthalen-1-yl)acetamide [BRENDA reference 760962]; 2-[[2-(4-methylphenyl)-4-oxo-4H-1-benzopyran-3-yl]oxy]-N-(1-oxo-1,3-dihydro-2-benzofuran-5-yl)acetamide [BRENDA reference 760962]; N-(1-oxo-1,3-dihydro-2-benzofuran-5-yl)-2-([4-oxo-2-[2-(thiophen-2-yl)phenyl]-4H-1-benzopyran-3-yl]oxy)acetamide [BRENDA reference 760962]; N-(1-oxo-1,3-dihydro-2-benzofuran-5-yl)-2-[[4-oxo-2-(3,4,5-trimethoxyphenyl)-4H-1-benzopyran-3-yl]oxy]acetamide [BRENDA reference 760962]; N-(4-bromophenyl)-2-[[2-(4-methoxyphenyl)-4-oxo-4H-1-benzopyran-3-yl]oxy]acetamide [BRENDA reference 760962]; N-(4-bromophenyl)-2-[[2-(4-methylphenyl)-4-oxo-4H-1-benzopyran-3-yl]oxy]acetamide [BRENDA reference 760962]; N-(4-chlorophenyl)-2-phenoxypropanamide [BRENDA reference 760962]; N-(4-methoxyphenyl)-2-(naphthalen-1-yl)acetamide [BRENDA reference 760962]; N-(naphthalen-1-yl)-2-[(4-oxo-2-phenyl-4H-1-benzopyran-3-yl)oxy]acetamide [BRENDA reference 760962]; N-(naphthalen-1-yl)-2-[[4-oxo-2-(3,4,5-trimethoxyphenyl)-4H-1-benzopyran-3-yl]oxy]acetamide [BRENDA reference 760962]; N-(naphthalen-2-yl)-2-[2-(pyridin-2-yl)-1H-benzimidazol-1-yl]acetamide [BRENDA reference 760962]
IC50 in Helicobacter pylori: 0.0000011 mM for N-(naphthalen-2-yl)-2-[2-(pyridin-2-yl)-5,6-dihydro-1H-benzimidazol-1-yl]acetamide (pH 8.0, 25°C) [Gollapalli 2010]; 0.0003 mM for 1H-naphtho[2,3-d]imidazol-2-ylmethyl 4-aminobenzoate (pH 8.0, 25°C) [Gollapalli 2010]; 0.0006 mM for N-(4-methoxyphenyl)-2-[2-(1,3-thiazol-4-yl)-1H-benzimidazol-1-yl]acetamide (pH 8.0, 25°C) [Gollapalli 2010]; 0.0011 mM for 2-[(3-ethyl-4-oxo-3,4-dihydrothieno[3,2-d]pyrimidin-2-yl)sulfanyl]-N-(4-methoxyphenyl)acetamide (pH 8.0, 25°C) [Gollapalli 2010]; 0.0012 mM for 3-(1H-naphtho[2,3-d]imidazol-2-yl)propyl 4-aminobenzoate (pH 8.0, 25°C) [Gollapalli 2010]; 0.0015 mM for methyl 3-methyl-2-oxo-1,2-dihydroquinoline-4-carboxylate (pH 8.0, 25°C) [Gollapalli 2010]; 0.003 mM for N-(4-methoxyphenyl)-2-(3-methyl-4-oxo-3,4-dihydrophthalazin-1-yl)acetamide (pH 8.0, 25°C) [Gollapalli 2010]; 0.00127 mM for 1-[(3,4-dichlorophenyl)methyl]-4-[[(naphthalen-1-yl)oxy]methyl]-1H-1,2,3-triazole (at pH 7.6 and 37°C) [BRENDA reference 760962]; 0.00188 mM for 2-[[2-(4-methoxyphenyl)-4-oxo-4H-1-benzopyran-3-yl]oxy]-N-(1-oxo-1,3-dihydro-2-benzofuran-5-yl)acetamide (at pH 7.6 and 37°C) [BRENDA reference 760962]; 0.0021 mM for 1-[(3-chlorophenyl)methyl]-4-[[(naphthalen-1-yl)oxy]methyl]-1H-1,2,3-triazole (at pH 7.6 and 37°C) [BRENDA reference 760962]; 0.00406 mM for 2-[4-([1-[(3-methoxyphenyl)methyl]-1H-1,2,3-triazol-4-yl]methoxy)phenyl]-5-methyl-1,3,4-oxadiazole (at pH 7.6 and 37°C) [BRENDA reference 760962]
Names used in Helicobacter pylori: IMPDH [BRENDA reference 760962]; inosine 5'-monophosphate dehydrogenase [BRENDA reference 760962]

Protein in Pseudomonas aeruginosa: guaB (Q9HXM5) [Rao 2013, Labesse 2015, Alexandre 2019, Juvale 2019]
Natural substrates and products in Pseudomonas aeruginosa: IMP + NAD+ + H2O -> XMP + NADH + H+ [Labesse 2015, Alexandre 2019, Juvale 2019]
Cofactors in Pseudomonas aeruginosa: NAD+ [Labesse 2015, Alexandre 2019, Juvale 2019]
Metals and ions in Pseudomonas aeruginosa: MgATP2- (allosteric regulation of Pseudomonas aeruginosa IMPDH by MgATP2-) [Labesse 2015]
Activators (+) in Pseudomonas aeruginosa: MgATP2- (allosteric regulation of Pseudomonas aeruginosa IMPDH by MgATP2-. The the ATP-binding sites are located within the two CBS motifs. The compound acts as a positive effector increasing the catalytic activity of the wild-type enzyme, and also of the D199N variant, influencing both the maximal rate and the affinity for IMP, and showing a cooperativity effect for IMP, that is lost in mutant D199N) [Labesse 2015]
Inhibitors (-) in Pseudomonas aeruginosa: 3-(4-chlorophenyl)-4-(4-ethoxyphenyl)-1H-pyrazolo[3,4-b]pyridine-6-carboxylic acid [Alexandre 2019]; 4-(3-bromo-4-methoxyphenyl)-3-(4-methylphenyl)-1H-pyrazolo[3,4-b]pyridine-6-carboxylic acid [Alexandre 2019]; 4-(4-acetamidophenyl)-3-(4-chlorophenyl)-1H-pyrazolo[3,4-b]pyridine-6-carboxylic acid [Alexandre 2019]; 4-(4-acetamidophenyl)-3-(4-methylphenyl)-1H-pyrazolo[3,4-b]pyridine-6-carboxylic acid [Alexandre 2019]; 4-(5-bromo-2-fluorophenyl)-3-(4-chlorophenyl)-1H-pyrazolo[3,4-b]pyridine-6-carboxylic acid [Alexandre 2019]; 4-(5-bromo-2-methoxyphenyl)-3-(4-methylphenyl)-1H-pyrazolo[3,4-b]pyridine-6-carboxylic acid [Alexandre 2019]; 4-acetyl-N-(3-chloro-4-fluorophenyl)-3,4-dihydro-2H-1,4-benzoxazine-7-sulfonamide [Alexandre 2019]; 7-amino-5-(4-chlorophenyl)-2,4-dioxo-1,3,4,5-tetrahydro-2H-pyrano[2,3-d]pyrimidine-6-carbonitrile [Alexandre 2019]; 7-amino-5-(4-nitrophenyl)-2,4-dioxo-1,3,4,5-tetrahydro-2H-pyrano[2,3-d]pyrimidine-6-carbonitrile [Alexandre 2019]; 7-amino-5-(5-nitrothiophen-2-yl)-2,4-dioxo-1,3,4,5-tetrahydro-2H-pyrano[2,3-d]pyrimidine-6-carbonitrile [Alexandre 2019]; N-[4-(1-benzyl-2,4,6-trioxo-2,3,4,5,6,11-hexahydro-1H-indeno[2',1':5,6]pyrido[2,3-d]pyrimidin-5-yl)phenyl]acetamide [Alexandre 2019]; tetrasodium 6,6'-[(3,3'-dimethoxy[1,1'-biphenyl]-4,4'-diyl)bis[(E)-diazene-2,1-diyl]]bis(4-amino-5-hydroxynaphthalene-1,3-disulfonate) [Alexandre 2019]; (5S)-7-amino-5-(4-chlorophenyl)-2,4-dioxo-1,3,4,5-tetrahydro-2H-pyrano[2,3-d]pyrimidine-6-carbonitrile (F2K) [Juvale 2019]
IC50 in Pseudomonas aeruginosa: 0.0016 mM for tetrasodium 6,6'-[(3,3'-dimethoxy[1,1'-biphenyl]-4,4'-diyl)bis[(E)-diazene-2,1-diyl]]bis(4-amino-5-hydroxynaphthalene-1,3-disulfonate) (pH and temperature not specified in the publication) [Alexandre 2019]; 0.0028 mM for N-[4-(1-benzyl-2,4,6-trioxo-2,3,4,5,6,11-hexahydro-1H-indeno[2',1':5,6]pyrido[2,3-d]pyrimidin-5-yl)phenyl]acetamide (pH and temperature not specified in the publication) [Alexandre 2019]; 0.004 mM for 7-amino-5-(4-chlorophenyl)-2,4-dioxo-1,3,4,5-tetrahydro-2H-pyrano[2,3-d]pyrimidine-6-carbonitrile (pH and temperature not specified in the publication) [Alexandre 2019]; 0.004 mM for 7-amino-5-(5-nitrothiophen-2-yl)-2,4-dioxo-1,3,4,5-tetrahydro-2H-pyrano[2,3-d]pyrimidine-6-carbonitrile (pH and temperature not specified in the publication) [Alexandre 2019]; 0.007 mM for 7-amino-5-(4-nitrophenyl)-2,4-dioxo-1,3,4,5-tetrahydro-2H-pyrano[2,3-d]pyrimidine-6-carbonitrile (pH and temperature not specified in the publication) [Alexandre 2019]; 0.0074 mM for 4-(5-bromo-2-fluorophenyl)-3-(4-chlorophenyl)-1H-pyrazolo[3,4-b]pyridine-6-carboxylic acid (pH and temperature not specified in the publication) [Alexandre 2019]; 0.0117 mM for 4-(3-bromo-4-methoxyphenyl)-3-(4-methylphenyl)-1H-pyrazolo[3,4-b]pyridine-6-carboxylic acid (pH and temperature not specified in the publication) [Alexandre 2019]; 0.0117 mM for 4-(5-bromo-2-methoxyphenyl)-3-(4-methylphenyl)-1H-pyrazolo[3,4-b]pyridine-6-carboxylic acid (pH and temperature not specified in the publication) [Alexandre 2019]; 0.017 mM for 4-acetyl-N-(3-chloro-4-fluorophenyl)-3,4-dihydro-2H-1,4-benzoxazine-7-sulfonamide (pH and temperature not specified in the publication) [Alexandre 2019]; 0.0183 mM for 3-(4-chlorophenyl)-4-(4-ethoxyphenyl)-1H-pyrazolo[3,4-b]pyridine-6-carboxylic acid (pH and temperature not specified in the publication) [Alexandre 2019]; 0.019 mM for 4-(4-acetamidophenyl)-3-(4-chlorophenyl)-1H-pyrazolo[3,4-b]pyridine-6-carboxylic acid (pH and temperature not specified in the publication) [Alexandre 2019]; 0.023 mM for 4-(4-acetamidophenyl)-3-(4-methylphenyl)-1H-pyrazolo[3,4-b]pyridine-6-carboxylic acid (pH and temperature not specified in the publication) [Alexandre 2019]
KM in Pseudomonas aeruginosa: Michaelis-Menten kinetics [Labesse 2015]
Function in Pseudomonas aeruginosa: three conserved loops seem to be key players in the allosteric regulation of enzyme activity as they connect the tetramer-tetramer interface with the active site and show significant modification upon substrate binding, mechanism for the allosteric regulation of IMPDH through the CBS motifs. Conerved residue Asp199 is involved in the recognition of the ribose moiety of ATP in IMPDHpa. Structure analysis of wild-type and mutant enzymes, overview [Labesse 2015]; physiological function (the key metabolic enzyme inosine-50-monophosphate dehydrogenase (IMPDH) occupies a central role in the de novo synthesis of guanosine nucleotides. The binding of Mg-ATP to Pseudomonas aeruginosa IMPDH and its crucial role in the regulation of the catalytic activity of the enzyme and its quaternary structure) [Labesse 2015]
Variants in Pseudomonas aeruginosa: D199N (site-directed mutagenesis, mutant structure analysis) [Labesse 2015]; construction of a mutant lacking the CBS domains, IMPDH mutant DELTACBS. The DELTACBS variant lacks the CBS motifs from Ala92 to Lys202 of the full-length enzyme. This variant is fully active and its kinetic parameters are similar to those of wild-type IMPDHpa in the presence of its positive effector Mg-ATP. The catalytic activity of the D199N variant is still sensitive to Mg-ATP, influencing both the maximal rate and the affinity for IMP, but the cooperativity effect for IMP is lost [Labesse 2015]
Subunits in Pseudomonas aeruginosa: IMPDHs share a two-domain organization composed of a catalytic domain and a smaller flanking domain containing two CBS motifs [Labesse 2015]
Temperature optimum in Pseudomonas aeruginosa: 30 °C (assay at) [Labesse 2015]
Crystal structure in Pseudomonas aeruginosa: to 2.25 A resolution. Structure is a homotetramer of subunits dominated by a (beta/alpha)8-barrel fold. The cystathionine beta-synthase domains, residues 92-204, are not present in the model owing to disorder. A loop that creates part of the active site is composed of residues 297-315, links alpha8 and beta9 and carries the catalytic Cys304 [Rao 2013]; purified recombinant IMPDH enzyme mutant DELTACBS in the apo form and in complex with IMP, sitting drop vapour diffusion method, mixing of 0.0015 ml of 9.2 mg/ml protein in 20 mM potassium phosphate, pH 8.0, 25 mM KCl, with 0.0015 ml reservoir solution consisting of either 4.3 M sodium chloride, 100 mM HEPES, pH 7.5, or 10 mM sodium citrate, and 33% PEG 8000 for the apoenzyme and containing 1.26 M ammonium sulfate, 100 mM HEPES, pH 7.5, for the IMP-complexed enzyme, equilibration against 0.15 ml or reservoir solution. For the D199N variant in complex with IMP, the optimized crystals are obtained by mixing 0.0015 ml of 11.7 mg/ml protein in solution in 20 mM potassium phosphate, pH 8.0, 25 mM KCl, and 10 mM IMP, with 0.0015 ml of reservoir solution containing 10% w/v PEG 4000, 200 mM magnesium chloride, 100 mM MES pH 6.5, and equilibration against 0.15 ml or reservoir solution, 18°C, X-ray diffraction structure determination and analysis at 1.65-1.95 A resolution, molecular replacement using a previously solved structure of wild-type IMPDHpa, PDB ID 4dqw, as a template [Labesse 2015]; apoenzyme and enzyme in complex with 18, hanging drop vapor diffusion method, using 500 mM lithium chloride, 50 mM ammonium sulfate and 8% (w/v) PEG 8000 [Alexandre 2019]
Cloning in Pseudomonas aeruginosa: gene guaB, sequence comparisons, recombinant expression of wild-type and mutant enzymes in Escherichia coli [Labesse 2015]
Purification in Pseudomonas aeruginosa: recombinant wild-type and mutant enzymes from Escherichia coli by affinity chromatography and gel filtration [Labesse 2015]
Names used in Pseudomonas aeruginosa: IMPDH [Labesse 2015, Alexandre 2019, Juvale 2019]; IMPDHpa [Labesse 2015]; inosine-5'-monophosphate dehydrogenase [Labesse 2015, Alexandre 2019]; inosine 5'-monophosphate dehydrogenase [Juvale 2019]

Protein in Cricetulus griseus: chinese hamster, MPA resistant VM2 variant cells [Collart 1988]; studied in [Kuttan 1982, Bruzzese 1997, Goldstein 1999]; hamster type 2 [Pimkin 2009a]; Chinese hamster type 2 [Hedstrom 2009]; chinese hamster [Shu 2008]
Natural substrates and products in Cricetulus griseus: inosine 5'-phosphate + NAD+ + H2O -> xanthosine 5'-phosphate + NADH (the enzyme is important for the synthesis of guanine nucleotides) [Kuttan 1982]; inosine 5'-phosphate + NAD+ + H2O -> xanthosine 5'-phosphate + NADH [Goldstein 1999]
Substrates and products in Cricetulus griseus: inosine 5'-phosphate + NAD+ + H2O -> xanthosine 5'-phosphate + NADH [Collart 1988]; inosine 5'-phosphate + NAD+ + H2O -> xanthosine 5'-phosphate + NADH + H+ [Pimkin 2009a, Hedstrom 2009, Shu 2008]
Cofactors in Cricetulus griseus: NAD+ [Collart 1988, Kuttan 1982, Pimkin 2009a, Hedstrom 2009]; NAD+ (dependent on) [Shu 2008]
Metals and ions in Cricetulus griseus: K+ [Pimkin 2009a]
Inhibitors (-) in Cricetulus griseus: 2-beta-D-ribofuranosylthiazole-4-carboxamide (NSC 286193, RTC) [Kuttan 1982]; 2-beta-D-ribofuranosylthiazole-4-carboxamide 5'-phosphate (RTC monophosphate) [Kuttan 1982]; thiazole-4-carboxamide adenine dinucleotide (inhibition is strong and not reversible by NAD+; thiazole-4-carboxamide adenine dinucleotide acts non competitive) [Kuttan 1982]; Mycophenolic acid uncompetitive [Bruzzese 1997]; Mycophenolic acid [Pimkin 2009a, Shu 2008]
Ki in Cricetulus griseus: 0.000058 mM for thiazole-4-carboxamide adenine dinucleotide (pH 7.4, 37°C) [Kuttan 1982]; 0.00058 mM for thiazole-4-carboxamide adenine dinucleotide [Kuttan 1982]; 0.115 mM for 2-beta-D-ribofuranosylthiazole-4-carboxamide 5'-phosphate (pH 7.4, 37°C) [Kuttan 1982]
KM in Cricetulus griseus: 0.021 mM for IMP [Collart 1988]; 0.029 mM for NAD+ [Collart 1988]
Specific activity in Cricetulus griseus: 1.08 µmol/min/mg [Collart 1988]; 0.00055 µmol/min/mg (in cell extracts) [Kuttan 1982]
Function in Cricetulus griseus: physiological function (is a key enzyme in the biosynthesis of purine nucleotides) [Shu 2008]
Source tissue in Cricetulus griseus: CHO cell [Kuttan 1982]; ovary [Kuttan 1982]
Subunits in Cricetulus griseus: tetramer [Bruzzese 1997]
Molecular weight in Cricetulus griseus: 56000 Da (SDS-PAGE, two different proteins of identical molecular weight but differently charged) [Collart 1988]; 56000 Da [Goldstein 1999]
pH optimum in Cricetulus griseus: 7.4 (assay at) [Kuttan 1982]
Temperature optimum in Cricetulus griseus: 37 °C (assay at) [Kuttan 1982]
Crystal structure in Cricetulus griseus: in complex with xanthosine 5'-phosphate, inhibitor mycophenolic acid and K+, at 2.6 A resolution [Pimkin 2009a]; in complex with inosine 5'-phosphate and mycophenolic acid at 2.6 A resolution [Shu 2008]
Cloning in Cricetulus griseus: Chinese hamster [Collart 1988]; human [Collart 1988]
Purification in Cricetulus griseus: partial purification [Kuttan 1982]; partially 20fold by ammonium sulfate fractionation [Kuttan 1982]
Names used in Cricetulus griseus: inosinate dehydrogenase [Kuttan 1982]; IMPDH [Pimkin 2009a, Hedstrom 2009, Shu 2008]; inosine 5'-monophosphate dehydrogenase [Pimkin 2009a, Hedstrom 2009]; inosine monophosphate dehydrogenase [Shu 2008]
Organism in Cricetulus griseus: type II [Bruzzese 1997]

Protein in Vibrio cholerae serotype O1: studied in [Makowska-Grzyska 2015a]
Reaction and mechanism in Vibrio cholerae serotype O1: IMP + NAD+ + H2O = XMP + NADH + H+ (the IMPDH reaction involves two chemical transformations. First, the catalytic Cys attacks IMP, and hydride is transferred to NAD to form the covalent intermediate E-XMP*. In the second step, E-XMP* is hydrolyzed to produce XMP) [Makowska-Grzyska 2015a]
Natural substrates and products in Vibrio cholerae serotype O1: IMP + NAD+ + H2O -> XMP + NADH + H+ [Makowska-Grzyska 2015a]
Substrates and products in Vibrio cholerae serotype O1: IMP- and XMP-enzyme binding structure analysis, overview [Makowska-Grzyska 2015a]
Cofactors in Vibrio cholerae serotype O1: NAD+ (enzyme binding structure analysis, overview) [Makowska-Grzyska 2015a]
Inhibitors (-) in Vibrio cholerae serotype O1: 2-(1-naphthalenyloxy)-N-[(2-(4-pyridinyl)-5-benzoxazolyl)]-(2S)-propanamide [Makowska-Grzyska 2015a]; 2-chloro-N-methyl-5-[[[1-methyl-1-[3-(1-methylethenyl)phenyl]ethyl]amino]carbonyl]aminobenzamide [Makowska-Grzyska 2015a]; 3,4-dihydro-3-methyl-4-oxo-N-(6,7,8,9-tetrahydro2-dibenzofuranyl)-1-phthalazineacetamide [Makowska-Grzyska 2015a]; 4-[(1R)-[1-(4-chlorophenyl)-1H-1,2,3-triazol-4yl]ethoxy]quinoline-1-oxide [Makowska-Grzyska 2015a]; inhibitor synthesis, overview [Makowska-Grzyska 2015a]; N-(4-bromophenyl)-N-[(1-methylethenyl)phenyl]ethyl urea [Makowska-Grzyska 2015a]; N-(4-bromophenyl)-N-[1-[3-[1-(hydroxyimino)ethyl]phenyl]-1-methylethyl] urea [Makowska-Grzyska 2015a]; N-(naphthalen-2-yl)-2-[2-(pyridin-2-yl)-1H-benzimidazol-1-yl]acetamide [Makowska-Grzyska 2015a]; NAD+ (substrate inhibition) [Makowska-Grzyska 2015a]
Ki in Vibrio cholerae serotype O1: 13 mM for NAD+ (pH 8.0, 25°C, recombinant short enzyme CBS-deletion mutant VcIMPDHDELTAL) [Makowska-Grzyska 2015a]
IC50 in Vibrio cholerae serotype O1: the inhibitors all exhibit inhibitory potencies with IC50 values of over 0.005 mM with wild-type and truncation mutant [Makowska-Grzyska 2015a]
KM in Vibrio cholerae serotype O1: 0.08 mM for IMP (pH 8.0, 25°C, recombinant wild-type enzyme) [Makowska-Grzyska 2015a]; 0.087 mM for IMP (pH 8.0, 25°C, recombinant short enzyme CBS-deletion mutant VcIMPDHDELTAL) [Makowska-Grzyska 2015a]; 1.1 mM for NAD+ (pH 8.0, 25°C, recombinant short enzyme CBS-deletion mutant VcIMPDHDELTAL) [Makowska-Grzyska 2015a]; 1.2 mM for NAD+ (pH 8.0, 25°C, recombinant wild-type enzyme) [Makowska-Grzyska 2015a]
kcat in Vibrio cholerae serotype O1: 2.1 s-1 for IMP (pH 8.0, 25°C, recombinant wild-type enzyme) [Makowska-Grzyska 2015a]; 5.2 s-1 for IMP (pH 8.0, 25°C, recombinant short enzyme CBS-deletion mutant VcIMPDHDELTAL) [Makowska-Grzyska 2015a]
Function in Vibrio cholerae serotype O1: malfunction (the inhibition of IMPDH leads to the depletion of the guanine nucleotide pool, which blocks proliferation) [Makowska-Grzyska 2015a]; metabolism (the enzyme catalyzes the first and rate-limiting step in guanine nucleotide biosynthesis) [Makowska-Grzyska 2015a]; the enzyme has two essential but mutually exclusive conformations, an open conformation that accommodates both the substrate and cofactor during the dehydrogenase step, and a closed conformation where a mobile flap (referred to as the active site flap) moves into the cofactor-binding site for the hydrolysis of E-XMP* [Makowska-Grzyska 2015a]
Variants in Vibrio cholerae serotype O1: construction of a long CBS domain deletion mutant variant, VcIMPDHDELTAL. Deletion of residues Phe91-Arg219 [Makowska-Grzyska 2015a]
Subunits in Vibrio cholerae serotype O1: tetramer (4 * 37929, long enzyme truncation CBS-mutant VcIMPDHDELTAL, sequence calculation) [Makowska-Grzyska 2015a]
Molecular weight in Vibrio cholerae serotype O1: 51943 Da [Makowska-Grzyska 2015a]
pH optimum in Vibrio cholerae serotype O1: 8 (assay at) [Makowska-Grzyska 2015a]
Temperature optimum in Vibrio cholerae serotype O1: 25 °C (assay at) [Makowska-Grzyska 2015a]
Crystal structure in Vibrio cholerae serotype O1: purified recombinant long enzyme mutant VcIMPDHDELTAL in complex with IMP and NAD+ from 0.77 M sodium/potassium phosphate, 0.15 M Tris-HCl, pH 8.0, 6% MPD, 16°C, followed by soaking with 200 mM NAD+ solution for 15 min at 20°C, or enzyme mutant VcIMPDHDELTAL in complex with XMP and NADH from 1.03 M sodium/potassium phosphate, pH 5.0, 0.15 M sodium malate, 3% PEG 300, 16°C, followed by soaking with 200 mM NAD+ solution for 5 days at 16°C, X-ray diffraction structure determination and analysis at resolutions of 2.38 and 1.66 A, respectively [Makowska-Grzyska 2015a]
Cloning in Vibrio cholerae serotype O1: gene impdh, sequence comparisons, recombinant expression of N-terminally His-tagged long enzyme CBS-deletion mutant, VcIMPDHDELTAL, in Escherichia coli [Makowska-Grzyska 2015a]
Purification in Vibrio cholerae serotype O1: recombinant His-tagged long enzyme CBS-deletion mutant, VcIMPDHDELTAL, from Escherichia coli by nickel affinity chromatography , tag cleavage by TEV protease, and removal by another step of nickel affinity chromatography, followed by dialysis [Makowska-Grzyska 2015a]
Application in Vibrio cholerae serotype O1: medicine (MPDH inhibitors are used as immunosuppressive, antiviral, and anticancer agents) [Makowska-Grzyska 2015a]
Names used in Vibrio cholerae serotype O1: IMP dehydrogenase [Makowska-Grzyska 2015a]; IMPDH [Makowska-Grzyska 2015a]

Protein in Bacillus subtilis: and strain NA6128 [Miyagawa 1986]; studied in [Kanzaki 1990, Yokosawa 1971]; M strain [Ishii 1968]
Substrates and products in Bacillus subtilis: inosine 5'-phosphate + NAD+ + H2O -> xanthosine 5'-phosphate + NADH [Miyagawa 1986, Kanzaki 1990, Ishii 1968, Yokosawa 1971]
Cofactors in Bacillus subtilis: NAD+ [Miyagawa 1986, Kanzaki 1990, Yokosawa 1971]; NAD+ (NAD+ can not be replaced by NADP+) [Ishii 1968]
Metals and ions in Bacillus subtilis: K+ [Ishii 1968]
Activators (+) in Bacillus subtilis: glutathione (removal of glutathione from the reaction mixture causes 35% loss of acitivity) [Ishii 1968]
Inhibitors (-) in Bacillus subtilis: 2'-deoxy-ATP (18% inhibition at 0.5 mM) [Ishii 1968]; 2'-deoxy-GDP (12% inhibition at 0.5 mM) [Ishii 1968]; 2'-deoxy-GTP (21% inhibition at 0.5 mM) [Ishii 1968]; ATP (at high concentration of IMP and KCl) [Ishii 1968]; GMP (competitive, 58% inhibition at 0.5 mM) [Ishii 1968]; xanthosine 5'-phosphate (39% competitive, inhibition at 0.5 mM) [Ishii 1968]; N-ethylmaleimide (100% inhibition at 1 mM) [Yokosawa 1971]; p-chloromercuribenzoate (100% inhibition at 0.021 mM) [Yokosawa 1971]
KM in Bacillus subtilis: 0.0256 mM for IMP [Ishii 1968]; 0.67 mM for NAD+ [Ishii 1968]; 10 mM for K+ [Ishii 1968]; 0.023 mM for IMP [Yokosawa 1971]; 0.3 mM for NAD+ [Yokosawa 1971]
Specific activity in Bacillus subtilis: 0.0015 µmol/min/mg (strain NA6120) [Miyagawa 1986]; 0.0098 µmol/min/mg (strain NA7821) [Miyagawa 1986]; 0.015 µmol/min/mg (strain NA6128 pBX121) [Miyagawa 1986]; 0.25 µmol/min/mg [Ishii 1968]
Molecular weight in Bacillus subtilis: nucleotide sequence of IMP dehydrogenase gene [Kanzaki 1990]; 165000 Da (sedimentation equilibrium) [Yokosawa 1971]
pH optimum in Bacillus subtilis: 8.4 [Yokosawa 1971]
Temperature optimum in Bacillus subtilis: 25 °C (assay at) [Yokosawa 1971]
Thermal stability in Bacillus subtilis: 2 °C (60% loss of activity within 4 days) [Ishii 1968]
Stability in Bacillus subtilis: 0.001 mM p-chloromercuribenzoate stabilizes [Yokosawa 1971]
Storage in Bacillus subtilis: frozen, 2 weeks, no loss of activity [Ishii 1968]; 0°C, p-chloromercuribenzoate, several weeks without loss of activity [Yokosawa 1971]
Cloning in Bacillus subtilis: Bacillus subtilis [Miyagawa 1986, Kanzaki 1990]
Purification in Bacillus subtilis: partial purification [Ishii 1968]

Protein in Candida albicans: IMH3 (Q59Q46) (strain CAI4, gene IMH3) [Koehler 2005]; studied in [Pimkin 2009a, Hedstrom 2009]
Reaction and mechanism in Candida albicans: IMP + NAD+ + H2O = XMP + NADH + H+ reaction mechanism [Koehler 2005]
Natural substrates and products in Candida albicans: inosine 5'-phosphate + NAD+ + H2O <=> xanthosine 5'-phosphate + NADH [Koehler 2005]
Substrates and products in Candida albicans: inosine 5'-phosphate + NAD+ + H2O <=> xanthosine 5'-phosphate + NADH [Koehler 2005]; inosine 5'-phosphate + NAD+ + H2O -> xanthosine 5'-phosphate + NADH + H+ [Pimkin 2009a, Hedstrom 2009]
Cofactors in Candida albicans: NAD+ [Koehler 2005, Pimkin 2009a, Hedstrom 2009]; NADH [Koehler 2005]
Inhibitors (-) in Candida albicans: ADP multiple inhibition with tiazofurin, competitive versus NAD+ [Koehler 2005]; mizoribine 5'-phosphate competitive versus NAD+, slow tight-binding, the mutant A251T is 20fold more sesitive [Koehler 2005]; Mycophenolic acid inhibition of the wild-type enzyme uncompetitively versus NAD+, the mutant A251T enzyme is 4fold more resistant to mycophenolic acid [Koehler 2005]; tiazofurin multiple inhibition with ADP, noncompetitive versus NAD+ [Koehler 2005]; mizoribine monophosphate [Pimkin 2009a]; Mycophenolic acid [Pimkin 2009a, Hedstrom 2009]; NAD+ [Pimkin 2009a]; mizoribine [Hedstrom 2009]
Variants in Candida albicans: A251T the mutation affects the enzyme structure so that the mutant shows altered sensitivity to inhibitors compared to the wild-type enzyme [Koehler 2005]; A251T (is 4fold less sensitive to mycophenolic acid but 40fold more sensitve to mizoribine monophosphate. Mutation does not affect kcat but decreases Km values for both substrates, is catalytically more efficient. Mutation renders the enzyme resistant to NAD+ substrate inhibition, stabilizes the closed conformation, which has opposing effects on enzyme susceptiblities to mycophenolic acid and mizoribine monophosphate) [Pimkin 2009a]
Temperature optimum in Candida albicans: 25 assay at [Koehler 2005]
Cloning in Candida albicans: gene IMH3, DNA sequence determination of wild-type and mutant IMH3, expression in enzyme-deficient Escherichia coli strain H712, subcloning in Escherichia coli strain DH5alpha [Koehler 2005]
Purification in Candida albicans: recombinant enzyme from wild-type and mutant enzyme-deficient Escherichia coli strain H712 [Koehler 2005]
Names used in Candida albicans: IMPDH [Koehler 2005, Pimkin 2009a, Hedstrom 2009]; inosine 5'-monophosphate dehydrogenase [Pimkin 2009a, Hedstrom 2009]
pH Optimum in Candida albicans: 8 assay at [Koehler 2005]
Ki (mM) in Candida albicans: inhibition kinetics, structure-inhibitory potency relationship, overview [Koehler 2005]; 0.00000001 mizoribine 5'-phosphate pH 8.0, 25°C, recombinant mutant A251T [Koehler 2005]; 0.0000002 mizoribine 5'-phosphate pH 8.0, 25°C, recombinant wild-type enzyme [Koehler 2005]; 0.0000011 Mycophenolic acid pH 8.0, 25°C, recombinant wild-type enzyme [Koehler 2005]; 0.0000044 Mycophenolic acid pH 8.0, 25°C, recombinant mutant A251T [Koehler 2005]; 16 ADP pH 8.0, 25°C, recombinant mutant A251T [Koehler 2005]; 26 tiazofurin pH 8.0, 25°C, recombinant wild-type enzyme [Koehler 2005]; 34 ADP pH 8.0, 25°C, recombinant wild-type enzyme [Koehler 2005]; 40 tiazofurin pH 8.0, 25°C, recombinant mutant A251T [Koehler 2005]

References:
[Collart 1988] Collart, F.R.; Huberman, E. Cloning and sequence analysis of the human and Chinese hamster inosine-5-monophosphate dehydrogenase cDNAs (1988), J. Biol. Chem., 263, 15769-15772.
[Miyagawa 1986] Miyagawa, K.; Kimura, H.; Nakahama, K.; Kikuchi, M.; Doi, M.; Akiyama, S.; Nakao, Y. Cloning of the Bacillus subtilis IMP dehydrogenase gene and its application to increased production of guanosine (1986), Bio/Technology, 4, 225-228.
[Kanzaki 1990] Kanzaki, N.; Miyagawa, K. Nucleotide sequence of the Bacillus subtilis IMP dehydrogenase gene (1990), Nucleic Acids Res., 18, 6710.
[Kuttan 1982] Kuttan, R.; Robins, R.K.; Saunders, P.P. Inhibition of inosinate dehydrogenase by metabolites of 2-beta-D-ribofuranosyl thiazole-4-carboxamide (1982), Biochem. Biophys. Res. Commun., 107, 862-868.
[Ishii 1968] Ishii, K.; Shiio, I. Regulation of purine ribonucleotide synthesis by end product inhibition. I. Effect of purine nucleotides on inosine-5-phosphate dehydrogenase, xanthosine-5-phosphate aminase and adenylosuccinate lyase of Bacillus subtilis (1968), J. Biochem., 63, 661-669.
[Yokosawa 1971] Yokosawa, H.; Tobita, T.; Yamada, T. Studies on inosine-5-phosphate dehydrogenase of Bacillus subtilis. Purification and general properties (1971), Biochim. Biophys. Acta, 227, 538-553.
[Bruzzese 1997] Bruzzese, F.J.; Connelley, P.R. Allosteric properties of inosine monophosphate dehydrogenase revealed through the thermodynamics of binding of inosine 5'-monophosphate and mycophenolic acid. Temperature dependent heat capacity of binding as a signature of ligand-coupled conformational equilibria (1997), Biochemistry, 36, 10428-10438.
[Goldstein 1999] Goldstein, B.M.; Colby, T.D. IMP dehydrogenase: Structural aspects of inhibitor binding (1999), Curr. Med. Chem., 6, 519-536.
[Koehler 2005] Koehler, G.A.; Gong, X.; Bentink, S.; Theiss, S.; Pagani, G.M.; Agabian, N.; Hedstrom, L. The functional basis of mycophenolic acid resistance in Candida albicans IMP dehydrogenase (2005), J. Biol. Chem., 280, 11295-11302.
[Pimkin 2009a] Pimkin, M.; Markham, G. Inosine 5-monophosphate dehydrogenase (2009), Adv. Enzymol. Relat. Areas Mol. Biol., 76, 1-53.
[Hedstrom 2009] Hedstrom, L. IMP dehydrogenase: Structure, mechanism, and inhibition (2009), Chem. Rev., 109, 2903-2928.
[Shu 2008] Shu, Q.; Nair, V. Inosine monophosphate dehydrogenase (IMPDH) as a target in drug discovery (2008), Med. Res. Rev., 28, 219-232.
[Gollapalli 2010] Gollapalli, D.R.; Macpherson, I.S.; Liechti, G.; Gorla, S.K.; Goldberg, J.B.; Hedstrom, L. Structural determinants of inhibitor selectivity in prokaryotic IMP dehydrogenases (2010), Chem. Biol., 17, 1084-1091.
[Rao 2013] Rao, V.A.; Shepherd, S.M.; Owen, R.; Hunter, W.N. Structure of Pseudomonas aeruginosa inosine 5-monophosphate dehydrogenase (2013), Acta Crystallogr. Sect. F, 69, 243-247.
[Labesse 2015] Labesse, G.; Alexandre, T.; Gelin, M.; Haouz, A.; Munier-Lehmann, H. Crystallographic studies of two variants of Pseudomonas aeruginosa IMPDH with impaired allosteric regulation (2015), Acta Crystallogr. Sect. D, 71, 1890-1899.
[Buey 2015] Buey, R.M.; Ledesma-Amaro, R.; Balsera, M.; de Pereda, J.M.; Revuelta, J.L. Increased riboflavin production by manipulation of inosine 5-monophosphate dehydrogenase in Ashbya gossypii (2015), Appl. Microbiol. Biotechnol., 99, 9577-9589.
[Makowska-Grzyska 2015a] Makowska-Grzyska, M.; Kim, Y.; Maltseva, N.; Osipiuk, J.; Gu, M.; Zhang, M.; Mandapati, K.; Gollapalli, D.R.; Gorla, S.K.; Hedstrom, L.; Joachimiak, A. A novel cofactor-binding mode in bacterial IMP dehydrogenases explains inhibitor selectivity (2015), J. Biol. Chem., 290, 5893-5911.
[BRENDA reference 760962] BRENDA reference 760962 
[Alexandre 2019] Alexandre, T.; Lupan, A.; Helynck, O.; Vichier-Guerre, S.; Dugue, L.; Gelin, M.; Haouz, A.; Labesse, G.; Munier-Lehmann, H. First-in-class allosteric inhibitors of bacterial IMPDHs (2019), Eur. J. Med. Chem., 167, 124-132 .
[Juvale 2019] Juvale, K.; Shaik, A.; Kirubakaran, S. Inhibitors of inosine 5'-monophosphate dehydrogenase as emerging new generation antimicrobial agents (2019), MedChemComm, 10, 1290-1301 .
[Buey 2017] Buey, R.M.; Fernandez-Justel, D.; Marcos-Alcalde, I.; Winter, G.; Gomez-Puertas, P.; de Pereda, J.M.; Luis Revuelta, J. A nucleotide-controlled conformational switch modulates the activity of eukaryotic IMP dehydrogenases (2017), Sci. Rep., 7, 2648 .